Organism: Homo sapiens

## Subunits
Histone-lysine N-methyltransferase MLL (MLL, UniProt Q03164), EC 2.1.1.43. Histone methyltransferase that plays an essential role in early development and hematopoiesis. Catalytic subunit of the MLL1/MLL complex, a multiprotein complex that mediates both methylation of 'Lys-4' of histone H3 (H3K4me) complex and acetylation of 'Lys-16' of histone H4 (H4K16ac). In the MLL1/MLL complex, it specifically mediates H3K4me, a specific tag for epigenetic transcriptional activation. Has weak methyltransferase activity by itself, and requires other component of the MLL1/MLL complex to obtain full methyltransferase activity. Has no activity toward histone H3 phosphorylated on 'Thr-3', less activity toward H3 dimethylated on 'Arg-8' or 'Lys-9', while it has higher activity toward H3 acetylated on 'Lys-9'. Required for transcriptional activation of HOXA9. Promotes PPP1R15A-induced apoptosis.
Histone-lysine N-methyltransferase MLL2 (MLL2, UniProt O14686), EC 2.1.1.43. Histone methyltransferase. Methylates 'Lys-4' of histone H3 (H3K4me). H3K4me represents a specific tag for epigenetic transcriptional activation. Acts as a coactivator for estrogen receptor by being recruited by ESR1, thereby activating transcription.
Histone acetyltransferase KAT8 (KAT8, UniProt Q9H7Z6), EC 2.3.1.48. Histone acetyltransferase which may be involved in transcriptional activation. May influence the function of ATM. As part of the MSL complex it is involved in acetylation of nucleosomal histone H4 producing specifically H4K16ac. As part of the NSL complex it may be involved in acetylation of nucleosomal histone H4 on several lysine residues. That activity is less specific than the one of the MSL complex.
Retinoblastoma-binding protein 5 (RBBP5, UniProt Q15291). In embryonic stem (ES) cells, plays a crucial role in the differentiation potential, particularly along the neural lineage, regulating gene induction and H3 'Lys-4' methylation at key developmental loci, including that mediated by retinoic acid (By similarity). As part of the MLL1/MLL complex, involved in mono-, di- and trimethylation at 'Lys-4' of histone H3. Histone H3 'Lys-4' methylation represents a specific tag for epigenetic transcriptional activation.
E3 ubiquitin-protein ligase RING2 (RNF2, UniProt Q99496), EC 6.3.2.-. E3 ubiquitin-protein ligase that mediates monoubiquitination of 'Lys-119' of histone H2A, thereby playing a central role in histone code and gene regulation. H2A 'Lys-119' ubiquitination gives a specific tag for epigenetic transcriptional repression and participates in X chromosome inactivation of female mammals. May be involved in the initiation of both imprinted and random X inactivation. Essential component of the Polycomb group (PcG) multiprotein PRC1 complex, a complex required to maintain the transcriptionally repressive state of many genes, including Hox genes, throughout development. PcG PRC1 complex act via chromatin remodeling and modification of histones, rendering chromatin heritably changed in its expressibility. E3 ubiquitin- protein ligase activity is enhanced by BMI1/PCGF4. Acts as the main E3 ubiquitin ligase on histone H2A of the PRC1 complex, while RING1 may rather act as a modulator of RNF2/RING2 activity
Histone-lysine N-methyltransferase SETD1A (SETD1A, UniProt O15047), EC 2.1.1.43. Histone methyltransferase that specifically methylates 'Lys-4' of histone H3, when part of the SET1 histone methyltransferase (HMT) complex, but not if the neighboring 'Lys-9' residue is already methylated. H3 'Lys-4' methylation represents a specific tag for epigenetic transcriptional activation. The non-overalpping localization with SETD1B suggests that SETD1A and SETD1B make non-redundant contributions to the epigenetic control of chromatin structure and gene expression.
Transcription initiation factor TFIID subunit 1 (TAF1, UniProt P21675), EC 2.3.1.48; 2.7.11.1. Largest component and core scaffold of the TFIID basal transcription factor complex. Contains novel N- and C-terminal Ser/Thr kinase domains which can autophosphorylate or transphosphorylate other transcription factors. Phosphorylates TP53 on 'Thr-55' which leads to MDM2-mediated degradation of TP53. Phosphorylates GTF2A1 and GTF2F1 on Ser residues. Possesses DNA- binding activity. Essential for progression of the G1 phase of the cell cycle
Transcription initiation factor TFIID subunit 6 (TAF6, UniProt P49848). TAFs are components of the transcription factor IID (TFIID) complex, PCAF histone acetylase complex and TBP-free TAFII complex (TFTC). TIIFD is multimeric protein complex that plays a central role in mediating promoter responses to various activators and repressors.
Transcription initiation factor TFIID subunit 9 (TAF9, UniProt Q16594). Essential for cell viability. TAF9 and TAF9B are involved in transcriptional activation as well as repression of distinct but overlapping sets of genes. May have a role in gene regulation associated with apoptosis. TAFs are components of the transcription factor IID (TFIID) complex, the TBP-free TAFII complex (TFTC), the PCAF histone acetylase complex and the STAGA transcription coactivator-HAT complex. TFIID or TFTC are essential for the regulation of RNA polymerase II-mediated transcription.
WD repeat-containing protein 5 (WDR5, UniProt P61964). Contributes to histone modification. May position the N-terminus of histone H3 for efficient trimethylation at 'Lys-4'. As part of the MLL1/MLL complex it is involved in methylation and dimethylation at 'Lys-4' of histone H3. H3 'Lys-4' methylation represents a specific tag for epigenetic transcriptional activation. As part of the NSL complex it may be involved in acetylation of nucleosomal histone H4 on several lysine residues. May regulate osteoblasts differentiation.

Enzyme or complex: MOF complex